Organism: Homo sapiens
Source: PhosphoSitePlus regulatory sites

Modified sites with a known effect (2):
- S2623 phosphorylation: KSSSSRGsSYSSIPK | function: protein stabilization | PMID 28028127
- S2624 phosphorylation: SSSSRGSsYSSIPKF | function: protein stabilization | PMID 28028127

Protein: FLNC (filamin C)
Protein type: Cytoskeletal; Motility/polarity/chemotaxis
UniProt: Q14315
